TACR1 (Homo sapiens): relations recorded in Comparative Toxicogenomics Database
This database curates links between chemicals and genes. Its gene-to-gene pairs are inferred by rule, often only because both genes are linked to the same chemical, so the cited papers may not show a direct effect.

TACR1 has its expression controlled by FGF2; TNF.
TACR1 is affected by Bardoxolone methyl [PMID 28790194]; CGP 52608 [PMID 28238834]; Manganese [PMID 17175027]; S-(1,2-dichlorovinyl)-L-cysteine [PMID 35811015]; SU5402 [PMID 16154193]; aflatoxin B1 [PMID 27153756]; aprepitant; benzo[a]pyrene [PMID 27901495]; bisphenol A [PMID 29275510, 30951980, 31601247]; cadmium atom [PMID 21694771]; casopitant [PMID 21229983]; clothianidin [PMID 31626844]; dobutamine [PMID 8994422]; ethylparaben [PMID 37690743]; fulvestrant [PMID 31601247]; lipopolysaccharide [PMID 35811015]; manganese(II) chloride [PMID 17175027]; taurine [PMID 16579726]; valproic acid [PMID 12807426].
TACR1 is in a complex with RORA; TAC1.